Ortholog: tagaturonate reductase
KEGG ortholog K00041
Symbol: uxaB
EC: 1.1.1.58

Reactions catalysed:
  D-Altronate + NAD+ <=> D-Tagaturonate + NADH + H+ (R02555)

Pathways:
  Pentose and glucuronate interconversions (map00040)
  Metabolic pathways (map01100)
  Microbial metabolism in diverse environments (map01120)

Modules:
  Galacturonate degradation, bacteria, galacturonate => pyruvate + glyceraldehyde-3P (M00631)

Functional classification:
  Enzymes > 1. Oxidoreductases > 1.1  Acting on the CH-OH group of donors > 1.1.1  With NAD+ or NADP+ as acceptor > 1.1.1.58  tagaturonate reductase

Genes in model organisms:
  Escherichia coli K-12 MG1655: uxaB
  Bacillus subtilis subsp. subtilis 168: uxaB

Cross-references:
  COG: COG0246
  GO: 0009026

References:
  Blanco C and Mata-Gilsinger M. A DNA sequence containing the control sites for the uxaB gene of Escherichia coli. J Gen Microbiol 132:697-705 (1986) PMID:3525742
